MNXR167447: reaction in the MetaNetX namespace

Reaction: 1,2,3-tri-(9Z-octadecenoyl)-glycerol + glycerol = 1,3-di-(9Z-octadecenoyl)-glycerol + 1-(9Z-octadecenoyl)-glycerol
Mass and charge balanced.
Compounds:
- 1,2,3-tri-(9Z-octadecenoyl)-glycerol (MNXM1107758; chebi:53753), C57H104O6, charge 0, SMILES CCCCCCCC/C=C\CCCCCCCC(=O)OCC(COC(=O)CCCCCCC/C=C\CCCCCCCC)OC(=O)CCCCCCC/C=C\CCCCCCCC
- glycerol (MNXM89612; chebi:17754), C3H8O3, charge 0, SMILES OCC(O)CO
- 1,3-di-(9Z-octadecenoyl)-glycerol (MNXM124515; chebi:75735), C39H72O5, charge 0, SMILES CCCCCCCC/C=C\CCCCCCCC(=O)OCC(O)COC(=O)CCCCCCC/C=C\CCCCCCCC
- 1-(9Z-octadecenoyl)-glycerol (MNXM1370565; chebi:75342), C21H40O4, charge 0, SMILES CCCCCCCC/C=C\CCCCCCCC(=O)OCC(O)CO

The same reaction in each source database:
- Rhea 38331: 1-(9Z-octadecenoyl)-glycerol + 1,3-di-(9Z-octadecenoyl)-glycerol = 1,2,3-tri-(9Z-octadecenoyl)-glycerol + glycerol
